EBF2 (Homo sapiens): relations recorded in Comparative Toxicogenomics Database
Gene-to-gene relations here were derived automatically, often by joining two papers through a shared chemical. They need not mean that one gene acts on the other.

EBF2 is affected by 17beta-estradiol [PMID 31614463]; 4,4'-sulfonyldiphenol [PMID 31601247]; 4-nonylphenol [PMID 23626723]; 4-tert-octylphenol [PMID 23626723]; CGP 52608 [PMID 28238834]; Resveratrol [PMID 23557933]; benzo[a]pyrene [PMID 27901495]; bisphenol A [PMID 31601247]; dicamba [PMID 34516295]; doxorubicin [PMID 29803840]; entinostat [PMID 27188386]; ivermectin [PMID 32959892]; lead(0) [PMID 28903495]; nickel atom [PMID 25583101]; tanespimycin [PMID 31370342]; valproic acid [PMID 15901671, 17292431, 17963808, 23179753, 25979313, 27188386 and 1 more]; vorinostat [PMID 27188386].
EBF2 is in a complex with RORA.